Reaction: raffinose (MNXM1108339) [side 1] = raffinose (MNXM1108339) [side 2]
Mass and charge balanced. Transport between compartments.
Compounds:
- raffinose (MNXM1108339; chebi:16634), C18H32O16, charge 0, SMILES OC[C@H]1O[C@H](OC[C@H]2O[C@H](O[C@]3(CO)O[C@H](CO)[C@@H](O)[C@@H]3O)[C@H](O)[C@@H](O)[C@@H]2O)[C@H](O)[C@@H](O)[C@H]1O

The same reaction in each source database:
- BiGG: Raffinose C18H32O16 [model boundary] = Raffinose C18H32O16 [extracellular]
- BiGG: Raffinose C18H32O16 [periplasm] = Raffinose C18H32O16 [extracellular]
- ModelSEED: Melitose [outside] = Melitose [inside]
- ModelSEED: Melitose [inside] = Melitose [outside]
- VMH: Raffinose [extracellular] => Raffinose [periplasm]

Names: Raffinose exchange; Raffinose transport transport via diffusion extracellular to periplasm; RXN0-1683.ce.maizeexp.CPD-1099_CPD-1099; TR_met453_c_p

Source identifiers: BiGG EX_raffin_e, BiGG RAFFtex, ModelSEED rxn28574, ModelSEED rxn33111, VMH RAFFINtex
MetaNetX MNXR103418
